IL-1 Signaling (SBML model, repository sybila/biodivine-boolean-models) (part 3 of 4)

Publication: PMID 21968890

The pro-inflammatory cytokines interleukin 1 (IL-1) and 6 (IL-6) are crucially involved in the regulation of a multitude of physiological processes, in particular coordinating the immune response upon bacterial infection and tissue injury. Both interleukins induce complex signalling cascades and trigger the production of mitogenic, pro-proliferative, anti-apoptotic, chemotactic, and pro-angiogenic factors thereby affecting the delicate balance between regenerationvs. invasive growth, tumourigenesis and metastasis. Moreover, several links to insulin resistance have been found within their associated signalling networks. Focusing on this from a systems biology perspective, we introduce comprehensive large-scale network models of IL-1 and IL-6 signalling which are based on a logical modelling approach and reflect the current biological knowledge. Theoretical network analysis enabled us to uncover general topological features and to make testable predictions on the stimulus-response behaviour of the networks. In this context, non-intuitive network-wide species dependencies as well as structures of regulatory feedback and feed-forward mechanisms could be characterised. By integrating high-throughput phosphoproteomic data from primary human hepatocytes we optimised the model structures to obtain models with high prediction accuracy for hepatocytes. Our model-based data analysis, for instance, suggested model modifications regarding (i) Akt contribution to IL-1-stimulated p38 MAPK activation and (ii) insignificant p38 MAPK activation in response to IL-6. In light of the presented results and in conjunction with the detailed model documentations, both models hold great potential for theoretical studies and practical applications.

- irs1_ps: symbol S_86; in cytosol; initial 0; levels 0-1. Insulin receptor substrate 1
- tdum_hsp27_ps_traf6_ub: symbol S_87; in cytosol; initial 0; levels 0-1. Timescale dummy species [1].
- il1b: symbol S_88; in cytosol; initial 0; levels 0-1. Interleukin 1, beta [Homo sapiens (human)]
- mek3: symbol S_89; in cytosol; initial 0; levels 0-1. Mitogen-activated protein kinase kinase 3 [Homo sapiens (human)]
- ttp: symbol S_90; in cytosol; initial 0; levels 0-1. ZFP36 ring finger protein [Homo sapiens (human)]
- akt: symbol S_91; in cytosol; initial 0; levels 0-1.
- myd88: symbol S_92; in cytosol; initial 0; levels 0-1. Myeloid differentiation primary response 88 [Homo sapiens(human)]
- nalp_infl: symbol S_93; in cytosol; initial 0; levels 0-1. NALP-inflammasome consists of [1,2]: Caspase 1, apoptosis-related cysteine peptidase [Homo sapiens(human)]
- mekk3: symbol S_94; in cytosol; initial 0; levels 0-1. Mitogen-activated protein kinase kinase kinase 3 [Homo sapiens(human)]
- irak2: symbol S_95; in cytosol; initial 0; levels 0-1. Interleukin-1 receptor-associated kinase 2 [Homo sapiens&
- il1b_new: symbol S_96; in cytosol; initial 0; levels 0-1. Newly synthesised IL-1b [1]. Interleukin 1, beta [Homo sapiens (human)]
- cjun_gene: symbol S_97; in cytosol; initial 0; levels 0-1. Jun proto-oncogene (Homo sapiens) NCBI Gene ID: 3725
- nik: symbol S_98; in cytosol; initial 0; levels 0-1. Mitogen-activated protein kinase kinase kinase 14 [Homo sapiens(human)] UniProt ID: Q99558
- tpl2: symbol S_99; in cytosol; initial 0; levels 0-1. Tumor progression locus-2 [Homo sapiens (human)]
- il1a: symbol S_100; in cytosol; initial 0; levels 0-1. Interleukin 1, alpha [Homo sapiens (human)]
- mk2: symbol S_101; in cytosol; initial 0; levels 0-1. Mitogen-activated protein kinase-activated protein kinase 2 [Homo sapiens (human)]
- ikba: symbol S_102; in cytosol; initial 0; levels 0-1. Nuclear factor of kappa light polypeptide gene enhancer in B-cells inhibitor, alpha [Homo sapiens (human)]
- ikba_degr: symbol S_103; in cytosol; initial 0; levels 0-1. Represents proteasomal IKBa degradation [1].
- msk1: symbol S_104; in cytosol; initial 0; levels 0-1. Ribosomal protein S6 kinase, 90kDa, polypeptide 5 [Homo sapiens (human)]
- tdum_il1r2_il1rc: symbol S_105; in cytosol; initial 0; levels 0-1. Timescale dummy species [1].
- ikkaa_nemo: symbol S_108; in cytosol; initial 0; levels 0-1. Canonical heterotrimeric NEMO-containing IKB kinase (IKK) complexes [1].
- cox2: symbol S_109; in cytosol; initial 0; levels 0-1. Recommended name: Prostaglandin G/H synthase 2
- irak1: symbol S_110; in cytosol; initial 0; levels 0-1. Interleukin-1 receptor-associated
- atf2: symbol S_111; in cytosol; initial 0; levels 0-1. Activating transcription factor 2 [Homo sapiens(human)]
- nc_nfkb_pathway: symbol S_113; in cytosol; initial 0; levels 0-1. Noncanonical NF-KB pathway where p52-RelB heterodimers activate the NF-KB pathway [1].
- gsk3: symbol S_114; in cytosol; initial 0; levels 0-1. Glycogen synthase kinase 3 [Homo sapiens(human)] ?/? (species refers to both currently known isoforms)
- lbp: symbol S_115; in cytosol; initial 0; levels 0-1. Lipopolysaccharide binding protein [Homo sapiens(human)]
- p105: symbol S_116; in cytosol; initial 0; levels 0-1. p50 precursor and IKB with C-terminal ankyrin repeats [1]. Nuclear factor
- ikkbb_nemo: symbol S_117; in cytosol; initial 0; levels 0-1. Canonical heterotrimeric NEMO-containing IKKB kinase (IKK) complexes [1].
- p65: symbol S_118; in cytosol; initial 0; levels 0-1. v-rel avian reticuloendotheliosis viral oncogene homolog A [Homo sapiens (human)]

Logical rules
- cebpd: level 1 if S_73 = 1 and S_55 = 1 and S_106 = 1; otherwise 0
   inputs: jnk (activates), ck2 (activates), nfkb (activates)
   Expression of CEBPd requires the presence of CK2, JNK and NFKB [1].
- dum_cebp_saa: level 1 if S_66 = 1 or S_1 = 1; otherwise 0
   inputs: cebpb (activates), cebpd (activates)
   Cebpb and Cepbd can each activate dum_cebp_saa [1].
- tpl2_degr: level 1 if S_99 = 1; otherwise 0
   inputs: tpl2 (activates)
   Tpl2 activates tpl2_degr [1].
- il8: level 1 if S_36 = 1 and S_8 = 1 and S_73 = 1 and not (S_82 = 1 or S_90 = 1); otherwise 0
   inputs: ksrp (inhibits), ap1 (activates), cfos (activates), nfkb (activates), ttp (inhibits)
   IL8 is activated by the presence AP1, cFOS and NFKB. KSRP and TTP are both inhibitors of IL8 and both are dominant over all activators [1].
- tdum_a20_traf6_ub: level 1 if S_44 = 1; otherwise 0
   inputs: a20 (activates)
   a20 activates tdum_a20_traf6_ub [1].
- tak1_tab: level 1 if S_15 = 1 and S_94 = 1 and S_75 = 1 and not (S_81 = 1); otherwise 0
   inputs: traf6_ub (activates), mekk3 (activates), cyt_p38 (inhibits), trika1 (activates)
   Tak1_tab is activated by the presence of traf6_ub, mekk3, and trika1. Tak1_tab is inactivated by cyt_p38. The activity from cyt_p38 is dominate over that of the activators [1].
- cfos: level 1 if S_24 = 1 and S_104 = 1; otherwise 0
   inputs: dum_sap1_or_elk_cfos (activates), msk1 (activates)
   MSK1 and dum_sap1_or_elk_cfos are both required for activation of cFOS [1].
- sil1r_ap: level 1 if S_51 = 1; otherwise 0
   inputs: sil1r12 (activates)
   sil1r12 activates sil1r_ap.
- p50: level 1 if S_14 = 1; otherwise 0
   inputs: p105_degr (activates)
   p50 is activated by p105_degr [1].
- cjun: level 1 if S_55 = 1 or S_97 = 1; otherwise 0
   inputs: jnk (activates), cjun_gene (activates)
   cJun_gene and JNK can each activate cJun [1].
- pip3: level 1 if S_38 = 1 and not (S_33 = 1); otherwise 0
   inputs: pi3k (activates), pten (inhibits)
   PI3K activates PIP3, while PTEN deactivates PIP3 and is dominant over PI3K [1].
- p105_degr: level 1 if S_32 = 1; otherwise 0
   inputs: ikkb_a (activates)
   Ikkb_a activate p105_degr [1].
- traf6_ub: level 1 if S_46 = 1 and S_75 = 1 and not (S_65 = 1 or S_44 = 1 or S_7 = 1); otherwise 0
   inputs: a20 (inhibits), trika1 (activates), socs3 (inhibits), dum_irak1_or_2_traf6_ub (activates), hsp27_ps (inhibits)
   Traf6_ub is activated by the joint activity of trika1 and dum_irak1_or_2_traf6_ub. A20, hsp27_ps, and socs3 are all negative regulators and are each dominant over the positive regulators [1].
- dum_mek4_or_7_jnk: level 1 if S_58 = 1 or S_48 = 1; otherwise 0
   inputs: mek4 (activates), mek7 (activates)
   Mek4 and mek7 can each activate dum_mek4_or_7_jnk [1].
- ikka_a: level 1 if S_94 = 1 and S_108 = 1; otherwise 0
   inputs: mekk3 (activates), ikkaa_nemo (activates)
   Ikkaa_nemo and Mekk3 cooperatively activate ikka_a [1].
- pro_hgf: level 1 if S_1 = 1 or S_66 = 1; otherwise 0
   inputs: cebpd (activates), cebpb (activates)
   CEBPB or CEBPd can each activate pro_hgf [1].
- inos: level 1 if S_73 = 1 or S_37 = 1; otherwise 0
   inputs: hnf4a (activates), nfkb (activates)
   HNF4a or NFKB can each independently activate iNOS [1].
- ikkab_nemo: level 1 if S_29 = 1 and S_76 = 1 and S_23 = 1; otherwise 0
   inputs: ikkb (activates), ikka (activates), nemo (activates)
   Ikkab_nemo is activated by the presence of ikka, ikkb and nemo [1].
- tdum_irak1c_irak12: level 1 if S_52 = 1; otherwise 0
   inputs: irak1c (activates)
   irak1c activates tdum_irak1c_irak12 [1].
- nuc_p38: level 1 if S_47 = 1 and not (S_67 = 1); otherwise 0
   inputs: dum_mek3_or_4_or_6_nuc_p38 (activates), mkp1 (inhibits)
   Dum_mek3_or_4_or_6_nuc_p38 activates nuc_p38, while MKP1 deactivates nuc_p38 and is dominant over Dum_mek3_or_4_or_6_nuc_p38 [1].
- nemo: level 1 if not (S_44 = 1); otherwise 0
   inputs: a20 (inhibits)
   a20 inactivates NEMO [1].
- dum_sap1_or_elk_cfos: level 1 if S_42 = 1 or S_68 = 1; otherwise 0
   inputs: elk1 (activates), sap1 (activates)
   Elk1 and sap1 can each activate dum_sap1_or_elk_cfos [1].
- il6: level 1 if S_36 = 1 and S_66 = 1 and S_73 = 1 and S_114 = 1 and not (S_90 = 1 or S_82 = 1); otherwise 0
   inputs: ksrp (inhibits), ap1 (activates), cebpb (activates), ttp (inhibits), nfkb (activates), gsk3 (activates)
   NFKB, AP1, CEBPB, and GSK3 are all required to activate IL-6. KSRP and TTP are both inhibitors of IL-6 and are dominant over the positive regulators [1].
- saa: level 1 if S_2 = 1 and S_73 = 1; otherwise 0
   inputs: nfkb (activates), dum_cebp_saa (activates)
   SAA is activated by dum_cebp_saa and NFKB [1].